ADGRL4
Organism: Homo sapiens
Protein name: Adhesion G protein-coupled receptor L4

Ligands in cell-cell communication lists:
1. EDN1 (Endothelin-1): listed by CellTalkDB, LIANA consensus, LRdb, NicheNet v2, OmniPath ligrecextra; PMID 32196115
2. Glycerol: listed by MetaLinksDB; metabolite binding; score 545
3. Sulfate: listed by MetaLinksDB; metabolite binding; score 545